RNF32: innate immunity interactions
Curated in InnateDB. Organism: Homo sapiens.

- APP interacts with RNF32 (physical association). protein array, PMID 21832049